SynGO synapse annotation of Madd
GO-CAM causal activity model. Organism: Rattus norvegicus.
Rationale: MADD is highly detected in soluble synaptic subcellular fractions by immunoblot analysis (Fig 1). IF localisation data in Fig 2 suggests a partial synaptic localisation. However only single antibody stainings were performed.. Experimental description: Material and Methods "Subcellular fractionation of rat brain was carried out as described."
Gene products: Madd

Annotated activities:
1. activity of Madd [PMID 9852129]
   occurs in: synapse (part of hippocampal formation) [PMID 9852129]